Anandamide_degradation
Source: PANTHER, through Pathway Commons. Organism: Homo sapiens.
These relations were computed from reaction records, so a cited paper may support only one of the underlying steps.

Network:
anandamide is consumed under control of FAAH [PMID 9122178, 9822713, 17015445, 19926788].
anandamide is used to produce arachidonic acid; ethanolamine [PMID 10610717, 15655246, 17015445, 19926788].
FAAH controls production of arachidonic acid; ethanolamine [PMID 17015445, 19926788].

Genes (1): FAAH
Small molecules (3): anandamide; arachidonic acid; ethanolamine